Organism: Homo sapiens

Regulation collected from pathway and interaction resources:
1. SEMA3B (Semaphorin-3B) acts on [this complex] [CellChatDB, Cellinker; PMID 27533782]
2. SEMA3C (Semaphorin-3C) acts on [this complex] [CellChatDB, Cellinker; PMID 27533782]
3. SEMA3D (Semaphorin-3D) acts on [this complex] [CellChatDB, Cellinker; PMID 27533782]
4. SEMA3F (Semaphorin-3F) acts on [this complex] [CellChatDB, Cellinker; PMID 27533782]
5. SEMA3G (Semaphorin-3G) acts on [this complex] [CellChatDB, Cellinker; PMID 27533782]

Intercellular roles and location: adhesion, cell adhesion, cell surface, cell surface ligand, extracellular, plasma membrane, plasma membrane transmembrane, receptor, transmembrane

Target: NRP2+PLXNA2
Identifier: complex of O60462_O75051